Compound: Dihydrozeatin riboside monophosphate
KEGG compound C16445

Properties:
- Formula: C15H24N5O8P
- Exact mass: 433.1363
- Mol weight: 433.35

Reactions:
- trans-Zeatin riboside monophosphate <=> Dihydrozeatin riboside monophosphate (R08065)
- Dihydrozeatin riboside monophosphate + H2O <=> Dihydrozeatin riboside + Orthophosphate (R08071)

Pathways:
- Zeatin biosynthesis (map00908)
- Biosynthesis of secondary metabolites (map01110)

Cross-references:
- PubChem: 47205741
- ChEBI: 80496
- NIKKAJI: J510.865I
